Pathway figure: Genetic Context Significantly Influences the Maintenance and Evolution of Degenerate Pathways
Paper: Genetic Context Significantly Influences the Maintenance and Evolution of Degenerate Pathways. Eric L Bruger, et al. Genome Biol Evol. 2021 Jun;13(6):evab082. PMC8214414, F2

Caption: Formaldehyde oxidation pathways used in this study. The “Native” pathway for formaldehyde oxidation normally found in Methylorubrum extorquens AM1 is the dH4MPT-dependent branch displayed. Alternatively, genes encoding the “Foreign” degenerate GSH-dependent pathway from Paracoccus denitrificans were cloned onto plasmid pCM410 and moved into M. extorquens. “Dual” pathway strains have degeneracy, as they possess both of these unrelated pathways. The alternative pathways conjugate the formaldehyde intermediate to dH4MPT or GSH cofactors, respectively, and oxidize the single carbon through a series of reactions to formate. Formate represents the important metabolic branchpoint between respiration and incorporation into biomass. The Foreign pathway utilizes only the NAD+ cofactor, whereas the Native pathway can either NAD+ or NADP+. Methanol, formaldehyde, and formate are colored with brown, red, and dark green text, respectively, for emphasis. Mutations impacting the products of fghA/flhA, gshA, and pntAB genes are similarly emphasized with colored text.
